A KEGG ortholog group

Pathways:
  Ras signaling pathway (map04014)
  Rap1 signaling pathway (map04015)
  Cellular senescence (map04218)
  Leukocyte transendothelial migration (map04670)
  Pathways in cancer (map05200)
  Non-small cell lung cancer (map05223)

The ortholog described above: Ras association domain-containing protein 5
KEGG ortholog K08015
Symbol: RASSF5, RAPL

Genes in model organisms:
  Homo sapiens (human): RASSF5
  Mus musculus (house mouse): Rassf5
  Rattus norvegicus (rat): Rassf5
  Danio rerio (zebrafish): rassf5

References:
  Katagiri K et al. RAPL, a Rap1-binding molecule that mediates Rap1-induced adhesion through spatial regulation of LFA-1. Nat Immunol 4:741-8 (2003) doi:10.1038/ni950
